CAMK2D (Homo sapiens): relations recorded in INOH
These relations were computed from reaction records, so a cited paper may support only one of the underlying steps. Where INOH names a whole class, such as kinases, every member is listed, tested or not.

CAMK2D changes the state of AKT1 [PMID 13678960, 15996891, 16303314]; AKT2 [PMID 13678960, 15996891, 16303314]; AKT3 [PMID 13678960, 15996891, 16303314].
CAMK2D controls phosphorylation of AKT1 [PMID 15996891, 16303314]; AKT2 [PMID 15996891, 16303314]; AKT3 [PMID 15996891, 16303314].